Relations of Saccharomyces cerevisiae N-acetyl-alpha-D-glucosamine 1-phosphate in KEGG, through Pathway Commons
The pairs below are inferred automatically from reactions and complexes. Any citations are for those, not for the pair itself.

N-acetyl-alpha-D-glucosamine 1-phosphate is produced from N-acetyl-D-glucosamine 6-phosphate.
N-acetyl-alpha-D-glucosamine 1-phosphate is used to produce N-acetyl-D-glucosamine 6-phosphate.